Dias2019 - GSM model of S. pneumoniae R6 (BioModels BIOMD0000001090): Reactions with no subsystem
Organism: Streptococcus pneumoniae R6
21 reactions and 21 genes.

1. alpha-D-Glucosamine1-phosphate<=>D-Glucosamine6-phosphate, EC 5.4.2.10
   alpha-D-Glucosamine 1-phosphate <-> D-Glucosamine 6-phosphate  (cytoplasmic)
   Genes: glmM

2. D-Glucosamine6-phosphate+H2O=>beta-D-Fructose6-phosphate+NH3, EC 3.5.99.6
   H2O + D-Glucosamine 6-phosphate -> beta-D-Fructose 6-phosphate + NH3  (cytoplasmic)
   Genes: nagB

3. 3-Phospho-D-glyceroylphosphate+H2O=>3-Phospho-D-glycerate+Orthophosphate, EC 3.6.1.7
   H2O + 3-Phospho-D-glyceroyl phosphate -> Orthophosphate + 3-Phospho-D-glycerate  (cytoplasmic)
   Genes: acyP

4. Diphosphate+H2O=>2Orthophosphate, EC 3.6.1.1
   H2O + Diphosphate -> 2 Orthophosphate  (cytoplasmic)
   Genes: ppaC

5. ATP+Thiamine=>AMP+Thiamindiphosphate, EC 2.7.6.2
   Thiamine + ATP -> AMP + Thiamin diphosphate  (cytoplasmic)
   Genes: spr1796

6. Sedoheptulose7-phosphate+Thiamindiphosphate<=>alpha,beta-Dihydroxyethyl-TPP+D-Ribose5-phosphate+H+, EC 2.2.1.1
   Thiamin diphosphate + Sedoheptulose 7-phosphate <-> alpha,beta-Dihydroxyethyl-TPP + H+ + D-Ribose 5-phosphate  (cytoplasmic)
   Genes: tktA or tktN or tktC

7. D-Xylulose5-phosphate+Thiamindiphosphate=>alpha,beta-Dihydroxyethyl-TPP+D-Glyceraldehyde3-phosphate+H+, EC 2.2.1.1, 2.2.1.3
   D-Xylulose 5-phosphate + Thiamin diphosphate -> alpha,beta-Dihydroxyethyl-TPP + H+ + D-Glyceraldehyde 3-phosphate  (cytoplasmic)
   Genes: tktA or tktC or tktN

8. O2+2NADH+2H+=>2H2O+2NAD+, EC 1.6.99.3
   2 NADH + Oxygen + 2 H+ -> 2 H2O + 2 NAD+  (cytoplasmic)
   Genes: nrd or nox

9. 2-Oxoglutarate+CoA+NAD+=>Succinyl-CoA+CO2+NADH+H+, EC 1.2.4.2, 1.8.1.4, 2.3.1.61
   2-Oxoglutarate + CoA + NAD+ -> NADH + H+ + Succinyl-CoA + CO2  (cytoplasmic)
   Genes: acoL

10. HCO3-+H+<=>CO2+H2O, EC 4.2.1.1
   H+ + HCO3- <-> H2O + CO2  (cytoplasmic)
   Genes: spr0026

11. Propanoyl-CoA+Orthophosphate=>Propanoylphosphate+CoA, EC 2.3.1.8
   Orthophosphate + Propanoyl-CoA -> CoA + Propanoyl phosphate  (cytoplasmic)
   Genes: pta

12. N-Acetyl-D-glucosamine6-phosphate+H2O=>D-Glucosamine6-phosphate+Acetate, EC 3.5.1.25
   H2O + N-Acetyl-D-glucosamine 6-phosphate -> D-Glucosamine 6-phosphate + Acetate  (cytoplasmic)
   Genes: nagA

13. Dehydroalanine+H2O<=>Pyruvate+NH3, EC 4.3.1.17
   H2O + Dehydroalanine <-> NH3 + Pyruvate  (cytoplasmic)
   Genes: sdaB or sdaA

14. Pyruvate+CoA+NAD+=>Acetyl-CoA+CO2+NADH+H+, EC 1.2.4.1, 1.8.1.4, 2.3.1.12
   CoA + Pyruvate + NAD+ -> NADH + H+ + Acetyl-CoA + CO2  (cytoplasmic)
   Genes: acoC or acoL

15. Acetyl-CoA+alpha-D-Glucosamine1-phosphate=>CoA+N-Acetyl-alpha-D-glucosamine1-phosphate, EC 2.3.1.157
   Acetyl-CoA + alpha-D-Glucosamine 1-phosphate -> CoA + N-Acetyl-alpha-D-glucosamine 1-phosphate  (cytoplasmic)
   Genes: glmU

16. UTP+N-Acetyl-alpha-D-glucosamine1-phosphate<=>Diphosphate+UDP-N-acetyl-alpha-D-glucosamine, EC 2.7.7.23
   N-Acetyl-alpha-D-glucosamine 1-phosphate + UTP <-> UDP-N-acetyl-alpha-D-glucosamine + Diphosphate  (cytoplasmic)
   Genes: glmU

17. UDP-N-acetyl-alpha-D-glucosamine<=>UDP-N-acetyl-D-galactosamine, EC 5.1.3.2, 5.1.3.7
   UDP-N-acetyl-alpha-D-glucosamine <-> UDP-N-acetyl-D-galactosamine  (cytoplasmic)
   Genes: galE or galE

18. L-Lysine=>Cadaverine+CO2, EC 4.1.1.18
   L-Lysine -> Cadaverine + CO2  (cytoplasmic)
   Genes: cad

19. Adenosine3',5'-bisphosphate+H2O=>AMP+Orthophosphate, EC 3.1.3.7
   H2O + Adenosine 3',5'-bisphosphate -> AMP + Orthophosphate  (cytoplasmic)

20. D-Ribulose5-phosphate+NADPH+H+=>D-Ribitol5-phosphate+NADP+, EC 1.1.1.137
   D-Ribulose 5-phosphate + H+ + NADPH -> NADP+ + D-Ribitol 5-phosphate  (cytoplasmic)
   Genes: spr1148

21. D-Ribulose5-phosphate+NADH+H+=>D-Ribitol5-phosphate+NAD+, EC 1.1.1.137
   NADH + D-Ribulose 5-phosphate + H+ -> D-Ribitol 5-phosphate + NAD+  (cytoplasmic)
   Genes: spr1148